KRAM_NECTARY_ILN_DN
Arabidopsis thaliana, PlantGSEA

Down -regulated genes displaying nectary-enriched expression profiles by ILN (Table S7 PubmedID:19604393)

Background Many flowering plants attract pollinators by offering a reward of floral nectar. Remarkably, the molecular events involved in the development of nectaries, the organs that produce nectar, as well as the synthesis and secretion of nectar itself, are poorly understood. Indeed, to Date, no genes have been shown to directly affect the de novo production or quality of floral nectar. To address this gap in knowledge, the atH1 Affymetrix? GeneChip array was used to systematically investigate the Arabidopsis nectary transcriptome to identify genes and pathways potentially involved in nectar production. Results In this study, we identified a large number of genes differentially expressed between secretory lateral nectaries and non-secretory median nectary tissues, as well as between mature lateral nectaries (post-anthesis) and immature lateral nectaries (pre-anthesis). Expression within nectaries was also compared to thirteen non-nectary reference tissues, from which 270 genes were identified as being significantly upregulated in nectaries. The expression patterns of 14 nectary-enriched genes were also confirmed via RT PCR. Upon looking into functional groups of upregulated genes, pathways involved in gene regulation, carbohydrate metabolism, and lipid metabolism were particularly enriched in nectaries versus reference tissues. Conclusion A large number of genes preferentially expressed in nectaries, as well as between nectary types and developmental stages, were identified. Several hypotheses relating to mechanisms of nectar production and regulation thereof are proposed, and provide a starting point for reverse genetics approaches to determine molecular mechanisms underlying nectar synthesis and secretion

Authors: Liming Lai and Xijin Ge
Collection: Literature

Genes (14):
- AT1G20070 (uncharacterized protein)
- AT3G17130 (Plant invertase/pectin methylesterase inhibitor superfamily protein)
- AT4G27660 (uncharacterized protein)
- AT4G38810 (Calcium-binding EF-hand family protein)
- AT5G14940 (Major facilitator superfamily protein)
- CIPK2 (CBL-interacting protein kinase 2)
- GA2OX6 (gibberellin 2-oxidase 6)
- LEA7 (Late embryogenesis abundant protein (LEA) family protein)
- MYB115 (myb domain protein 115)
- NGA1 (AP2/B3-like transcriptional factor family protein)
- NPY3 (Phototropic-responsive NPH3 family protein)
- OBP1 (OBF binding protein 1)
- scpl41 (serine carboxypeptidase-like 41)
- WES1 (Auxin-responsive GH3 family protein)
